Organism: Methanothermus fervidus (strain ATCC 43054 / DSM 2088 / JCM 10308 / V24 S)

Sub-pathway: IMP from hypoxanthine
Step 1 of 1: Hypoxanthine/guanine phosphoribosyltransferase, gene hpt (Mfer_1012), UniProt E3GW42, EC 2.4.2.8
  IMP + diphosphate = hypoxanthine + 5-phospho-alpha-D-ribose 1-diphosphate [RHEA:17973]
  GMP + diphosphate = guanine + 5-phospho-alpha-D-ribose 1-diphosphate [RHEA:25424]
  Location: Cytoplasm
  Evidence for the pathway: by sequence model

Pathway: IMP biosynthesis via salvage pathway (purine metabolism) in Methanothermus fervidus (strain ATCC 43054 / DSM 2088 / JCM 10308 / V24 S).
